Microcin C (cpd25987) in ModelSEED biochemistry

formula C42H70N18O18PS, charge 1, mass 1219.0; SMILES CSCC[C@H](NC=O)C(=O)N[C@@H](CCCNC(N)=[NH2+])C(=O)N[C@H](C(=O)NCC(=O)N[C@@H](CC(N)=O)C(=O)N[C@@H](C)C(=O)N[C@@H](CC(=O)[O-])C(=O)NP(=O)(OCCC[NH3+])OC[C@H]1O[C@@H](n2cnc3c(N)ncnc32)[C@H](O)[C@@H]1O)[C@@H](C)O; InChIKey PQZVLCSYKIYYRQ-CRNXWWIHSA-O

Synonyms: 5'-O-{(3-aminopropoxy)[(N-formyl-L-methionyl-L-arginyl-L-threonylglycyl-L-asparaginyl-L-alanyl-L-alpha-aspartyl)amino]phosphoryl}adenosine; microcin C7

MetaCyc CPD0-1129

Formed in:
- H+ + microcin C intermediate 5 => CO2 + Microcin C (rxn59116)
- Microcin C [inside] <=> Microcin C [outside] (rxn59311)
Consumed in:
- H2O + Microcin C => H+ + 5'-O-{(3-aminopropoxy)[L-alpha-aspartyl)amino]phosphoryl}adenosine + N-formyl-L-methionyl-L-arginyl-L-threonylglycyl-L-asparaginyl-L-alanine (rxn60127)